Automatic matches of the figure's words to Homo sapiens gene names (unchecked): TLR4, C3, LCN2

Caption: Prx2 released from red blood cells after a hemorrhagic stroke causes brain injury via multiple pathways. Complement C3 is a key upstream regulator of Prx2 release. Prx2 strongly induces LCN2 expression in neutrophils and astrocytes, activates microglia, and enhances IL-1β and IL-6 production via the TLR4/MyD88/NF-κB pathway. Inhibiting Prx2 worsens outcomes by increasing oxidative stress and apoptosis through the H2O2–ASK1/p38 pathway. Prx2 leads to brain swelling, neuronal death, inflammation, and behavioral deficits, which are attenuated by Conoidin A and TAK242. It also increases macrophages, T cells, and neutrophils in the choroid plexus, causing ependymal damage and hydrocephalus—effects reduced by Conoidin A, minocycline, and clodronate liposomes
Paper: Peroxiredoxins in Stroke: Friends and Foes. Yingfeng Wan, et al. Cells. 2026 Apr;15(7). PMC13072289, F1
Pathway figure: Prx2 released from red blood cells after a hemorrhagic stroke causes brain injury via multiple pathways
